Elwesine
KEGG compound C21637

[Properties]
* Formula: C16H21NO3
* Exact mass: 275.1521
* Mol weight: 275.34

[Reactions]
* (4aR,10bS)-Noroxomaritidine <=> Elwesine (R11756)

[Pathways]
* Isoquinoline alkaloid biosynthesis (map00950)

[Cross-references]
* PubChem: 340650298
